SLC5A2 (Homo sapiens): relations recorded in Comparative Toxicogenomics Database
Pathway Commons computed the links between genes from records about chemicals. Many just mean that two genes share a chemical or a treatment in the cited papers.

SLC5A2 is affected by 2,3,7,8-tetrachlorodibenzodioxine [PMID 21570461, 22574217]; CGP 52608 [PMID 28238834]; Canagliflozin [PMID 21128592]; Ertugliflozin [PMID 21449606]; N-Nitrosopyrrolidine [PMID 32234424]; O-methyleugenol [PMID 32234424]; Resveratrol [PMID 23557933]; aristolochic acid A [PMID 33212167]; atrazine [PMID 22378314]; benzo[a]pyrene [PMID 27901495]; bexagliflozin [PMID 21215314, 36867399, 37148170, 37651295]; cannabidiol [PMID 31518892]; cisplatin [PMID 18656965, 27392435]; dapagliflozin [PMID 21128592, 21449606]; phlorizin [PMID 21128592]; remogliflozin etabonate [PMID 21128592]; urethane [PMID 28818685]; valproic acid [PMID 29154799].
SLC5A2 is in a complex with RORA.